2-mono-C18:1 (cpd26313) in ModelSEED biochemistry

formula C21H40O4, charge 0, mass 370.0; SMILES CCCCCCCC/C=C\CCCCCCCC(=O)OC(CO)CO; InChIKey UPWGQKDVAURUGE-KTKRTIGZSA-N

Synonyms: 1,3-dihydroxypropan-2-yl (9Z)-octadec-9-enoate; 1,3-dihydroxypropan-2-yl oleate; 2-(9Z)-octadecenoylglycerol; 2-(9Z-octadecenoyl)-glycerol; 2-glyceryl monooleate; 2-monoolein; 2-monooleoylglycerol; 2-oleoyl-glycerol

MetaCyc CPD0-1812; ChEBI 73990

Formed in:
- H2O + 2,3-di-(9Z)-octadecenoyl-sn-glycerol => H+ + Oleate + 2-mono-C18:1 (rxn50799)
- H2O + 1,2-diolein => H+ + Oleate + 2-mono-C18:1 (rxn50824)
- H2O + 1,2-di-(9Z-octadecenoyl)-glycerol => H+ + Oleate + 2-mono-C18:1 (rxn50849)
- H2O + 2-(9Z-octadecenoyl)-sn-glycero-3-phosphate => Phosphate + 2-mono-C18:1 (rxn55194)
Consumed in:
- H2O + 2-mono-C18:1 => H+ + Glycerol + Oleate (rxn41822, EC 3.1.1.23)
- CTP + 2-mono-C18:1 <=> H+ + CDP + 1-Acyl-sn-glycerol 3-phosphate (rxn43737)
- ACYL-COA + 2-mono-C18:1 <=> CoA + 1-acyl-2-oleoyl-glyceride (rxn45241)
- cis-octadec-9-enoyl-coa + 2-mono-C18:1 <=> CoA + 1,2-diolein (rxn45651)
- Oleoyl-CoA + 2-mono-C18:1 <=> CoA + 1,2-diolein (rxn50739)
- Butyryl-CoA + 2-mono-C18:1 <=> CoA + 1-butyryl-2-(9Z)-octadecenoyl-sn-glycerol (rxn50749)
- Octanoyl-CoA + 2-mono-C18:1 <=> CoA + 1-octanoyl-2-(9Z)-octadecenoyl-sn-glycerol (rxn50750)
- Lauroyl-CoA + 2-mono-C18:1 <=> CoA + 1-dodecanoyl-2-(9Z)-octadecenoyl-sn-glycerol (rxn50751)
- Myristoyl-CoA + 2-mono-C18:1 <=> CoA + 1-tetradecanoyl-2-(9Z)-octadecenoyl-sn-glycerol (rxn50752)
- Palmitoyl-CoA + 2-mono-C18:1 <=> CoA + 1-Hexadecanoyl-2-(9Z-octadecenoyl)-sn-glycerol (rxn50753)
- strcoa + 2-mono-C18:1 <=> CoA + 1-octadecanoyl-2-(9Z-octadecenoyl)-sn-glycerol (rxn50754)
- Icosanoyl-CoA + 2-mono-C18:1 <=> CoA + 1-eicosanoyl-2-(9Z)-octadecenoyl-sn-glycerol (rxn50755)
- Linoleoyl-CoA + 2-mono-C18:1 <=> CoA + 1-(9Z,12Z)-octadecadienoyl-2-(9Z)-octadecenoyl-sn-glycerol (rxn50756)
- Arachidonyl-CoA + 2-mono-C18:1 <=> CoA + 1-(5Z,8Z,11Z,14Z)-eicosatetraenoyl-2-(9Z)-octadecenoyl-sn-glycerol (rxn50757)
- Oleoyl-CoA + 2-mono-C18:1 <=> CoA + 1,2-di-(9Z-octadecenoyl)-glycerol (rxn51095)
- 1,2-(9Z-octadecenoyl)-sn-glycero-3-phosphocholine + 2-mono-C18:1 <=> 1-Oleoylglycerophosphocholine + 1,2-di-(9Z-octadecenoyl)-glycerol (rxn51879)
- ATP + 2-mono-C18:1 <=> ADP + H+ + 2-(9Z-octadecenoyl)-sn-glycero-3-phosphate (rxn55441)